Pathway figure: Legend: A schematic view of the involvement of zinc in various signaling pathways
Paper: A Hypothesis for the Possible Role of Zinc in the Immunological Pathways Related to COVID-19 Infection. Ander Mayor-Ibarguren, et al. Front Immunol. 2020;11:1736. PMC7365859, F1
Possible Homo sapiens genes, matched automatically to the figure's text: MYC, TANK, FN1
Possible Mus musculus genes, matched automatically to the figure's text: Myc, Tank, Fn1, Ifna

Caption: Legend: A schematic view of the involvement of zinc in various signaling pathways. Green arrows: zinc-mediated activation. Red T bar arrows: zinc-mediated inhibition. Blue arrows: Flow of activation pathway. Obesity, cardiovascular disease, diabetes, and aging are associated with zinc deficiency. −174 GG polymorphism on the IL-6 promoter gene is associated with zinc homeostasis impairment and elevated IL-6 levels which contribute to lung damage. Zinc deficiency may increase ACE-2 receptor activity on type 2 pneumocytes and other cells that are infected by SARS-COV-2, mainly in the lower respiratory tract. Zinc inhibits RdRP, blocking viral RNA replication. Zinc-finger protein ZCCHC3 senses viral RNA and activates through RIG-1-like receptor a cascade that results in an increase in the interferon type 1 response. IFN type 1 stimulates synthesis of antiviral proteins such as RNaseL and PKR. Zinc helps to regulate the same kind of responses by activating the A20 protein that inhibits TRAF6 downstream activation, and by inhibiting PDE, which results in increased levels of cGMP that will activate PKA that will inhibit NF-κB. Zinc also inhibits STAT-3 dimerization, blocking active STAT3 signaling from the IL-6 receptor. Acronyms: ZCCHC3: Zinc finger CCHC domain-containing protein 3. RIG-1, retinoic acid-inducible gene I; MAVS, Mitochondrial antiviral-signaling protein; TANK, TRAF family member-associated NF-κB activator; Iκkε, I kappa B kinase epsilon; TBK1, TANK binding kinase 1; IRF3, interferon regulatory factor 3; TLR, Toll-like receptor; MyD88, myeloid differentiation primary-response protein 88; IRAK, interleukin-1 receptor-associated kinase; TRAF-6, tumor necrosis factor receptor-associated factor 6; TAK1: IKK, I kappa B kinase; NFκB, nuclear factor kappa B; A20, zinc protein; PDE, phosphodiesterase; cGMP, cyclic guanosine-monophosphate; GMP, guanosine-monophosphate; PKA, protein kinase A; INF-1, interferon type 1; JAK, janus kinase; STAT, signal transducer and activator of transcription; RNase L, Ribonuclease L; PKR, RNA-activated protein kinase; ACE-2, angiotensin-converting enzyme 2; RdRp, RNA-dependent RNA polymerase.
